RHEA:48276: N-acetyl-beta-D-galactosaminyl-(1->4)-beta-D-3-sulfogalactosyl-(1->4)-beta-D-glucosyl-(1<->1')-ceramide + H2O = a beta-D-3-sulfogalactosyl-(1->4)-beta-D-glucosyl-(1<->1')-ceramide + N-acetyl-beta-D-galactosamine

Left side:
- N-acetyl-beta-D-galactosaminyl-(1->4)-beta-D-3-sulfogalactosyl-(1->4)-beta-D-glucosyl-(1<->1')-ceramide [N-acetyl-β-D-galactosaminyl-(1→4)-β-D-3-sulfogalactosyl-(1→4)-β-D-glucosyl-(1↔1')-ceramide(1−)]: CHEBI:90164; formula C24H39N2O21SR2, charge -1; SMILES *C(=O)N[C@@H](CO[C@@H]1O[C@H](CO)[C@@H](O[C@@H]2O[C@H](CO)[C@H](O[C@@H]3O[C@H](CO)[C@H](O)[C@H](O)[C@H]3NC(C)=O)[C@H](OS(=O)(=O)[O-])[C@H]2O)[C@H](O)[C@H]1O)[C@@H](*)O
- H2O [water]: CHEBI:15377; formula H2O, charge 0; SMILES O
Right side:
- a beta-D-3-sulfogalactosyl-(1->4)-beta-D-glucosyl-(1<->1')-ceramide [β-D-3-sulfogalactosyl-(1→4)-β-D-glucosyl-(1↔1')-ceramide(1−)]: CHEBI:90163; formula C16H26NO16SR2, charge -1; SMILES *C(=O)N[C@@H](CO[C@@H]1O[C@H](CO)[C@@H](O[C@@H]2O[C@H](CO)[C@H](O)[C@H](OS(=O)(=O)[O-])[C@H]2O)[C@H](O)[C@H]1O)[C@@H](*)O
- N-acetyl-beta-D-galactosamine [N-acetyl-β-D-galactosamine]: CHEBI:28497; formula C8H15NO6, charge 0; SMILES CC(=O)N[C@@H]1[C@@H](O)[C@@H](O)[C@@H](CO)O[C@H]1O
Reaction SMILES (left to right): *C(=O)N[C@@H](CO[C@@H]1O[C@H](CO)[C@@H](O[C@@H]2O[C@H](CO)[C@H](O[C@@H]3O[C@H](CO)[C@H](O)[C@H](O)[C@H]3NC(C)=O)[C@H](OS(=O)(=O)[O-])[C@H]2O)[C@H](O)[C@H]1O)[C@@H](*)O.[H]O[H]>>*C(=O)N[C@@H](CO[C@@H]1O[C@H](CO)[C@@H](O[C@@H]2O[C@H](CO)[C@H](O)[C@H](OS(=O)(=O)[O-])[C@H]2O)[C@H](O)[C@H]1O)[C@@H](*)O.CC(=O)N[C@@H]1[C@@H](O)[C@@H](O)[C@@H](CO)O[C@H]1O
Status: approved, chemically balanced.

Enzymes curated in Swiss-Prot (10 proteins, 7 organisms):
- Homo sapiens (Human): HEXA, Beta-hexosaminidase subunit alpha (P06865; physiological direction left-to-right; experimental; PMID:11707436); HEXB, Beta-hexosaminidase subunit beta (P07686; physiological direction left-to-right; experimental; PMID:11707436)
- Bos taurus (Bovine): HEXA, Beta-hexosaminidase subunit alpha (Q0V8R6; physiological direction left-to-right; by similarity)
- Felis catus (Cat) (Felis silvestris catus): HEXB, Beta-hexosaminidase subunit beta (P49614; physiological direction left-to-right; by similarity)
- Mus musculus (Mouse): Hexb, Beta-hexosaminidase subunit beta (P20060; physiological direction left-to-right; by similarity); Hexa, Beta-hexosaminidase subunit alpha (P29416; physiological direction left-to-right; by similarity)
- Pongo abelii (Sumatran orangutan) (Pongo pygmaeus abelii): HEXA, Beta-hexosaminidase subunit alpha (Q5RC84; physiological direction left-to-right; by similarity)
- Rattus norvegicus (Rat): Hexa, Beta-hexosaminidase subunit alpha (Q641X3; physiological direction left-to-right; by similarity); Hexb, Beta-hexosaminidase subunit beta (Q6AXR4; physiological direction left-to-right; by similarity)
- Sus scrofa (Pig): HEXB, Beta-hexosaminidase subunit beta (Q29548; physiological direction left-to-right; by similarity)

Literature: PMID:11707436
